Pathway figure: YAP/TAZ have different regulatory effects on different stages of osteogenic and chondrogenic differentiation
Paper: The Hippo pathway in bone and cartilage: implications for development and disease. Chenwei Shao, et al. PeerJ. 2025;13(NA). PMC12024444, F2
Text mining of the figure suggests these Homo sapiens genes: MX1, MSC, COL1A1, RUNX2, NFATC1, CTNNB1, VGLL3, SOX9, DPM1, COL10A1

Caption: This is specifically controlled by interacting with different signaling pathways and regulating different transcription factors.The outer arrows in the picture represent the different differentiation directions of osteoblasts and chondrocytes, and the inner arrows represent the regulation of YAP/TAZ on different differentiation stages
